One subsystem of iJN1463, a genome-scale metabolic model of Pseudomonas putida KT2440: 8 reactions and 10 genes.

- 5-amino-1-(5-phospho-D-ribosyl)imidazole + H2O + NAD+ => 4-Amino-2-methyl-5-phosphomethylpyrimidine + 2 Formate + 3 H+ + NADH in the cytosol. 4-amino-2-methyl-5-phosphomethylpyrimidine synthetase, encoded by thiC [PP_4922].
- 4-Amino-2-methyl-5-phosphomethylpyrimidine + ATP => 2-Methyl-4-amino-5-hydroxymethylpyrimidine diphosphate + ADP in the cytosol. Phosphomethylpyrimidine kinase (EC 2.7.4.7), encoded by thiD [PP_4782].
- 2-Methyl-4-amino-5-hydroxymethylpyrimidine diphosphate + 4-Methyl-5-(2-phosphoethyl)-thiazole + H+ => Diphosphate + Thiamin monophosphate in the cytosol. Thiamine-phosphate diphosphorylase (EC 2.5.1.3), encoded by thiE [PP_4783].
- ATP + Thiamin monophosphate => ADP + Thiamine diphosphate in the cytosol. Thiamine-phosphate kinase (EC 2.7.4.16), encoded by thiL [PP_0519].
- H2O + Thiamine diphosphate => H+ + Phosphate + Thiamin monophosphate in the cytosol. Thiamin pyrophosphatase (EC 3.6.1.-, 3.6.1.15), encoded by rdgB [PP_5100].
- 4-Amino-5-hydroxymethyl-2-methylpyrimidine + ATP => 4-Amino-2-methyl-5-phosphomethylpyrimidine + ADP + H+ in the cytosol. Hydroxymethylpyrimidine kinase (ATP) (EC 2.7.1.49), encoded by thiD [PP_4782].
- ATP + L-Cysteine + 1-deoxy-D-xylulose 5-phosphate + L-Tyrosine => 4-Hydroxy-benzyl alcohol + 4-Methyl-5-(2-phosphoethyl)-thiazole + L-Alanine + AMP + CO2 + H2O + H+ + Diphosphate in the cytosol. Thiazole phosphate synthesis, encoded by (iscS-I [PP_0842] or iscS-II [PP_2435]) and thiG [PP_5104] and thiI [PP_5045] and PP_5105.
- 4-Hydroxy-benzyl alcohol + NAD+ <=> 4-Hydroxybenzaldehyde + H+ + NADH in the cytosol. 4 hydroxy benzyl alcohol dehydrogenase, no gene assigned.

Subsystem: Cofactor and Prosthetic Group Biosynthesis, Thiamine Metabolism